MNXR132879: acetolactate synthase

Reaction: CO2 + compound 0048330 = H(+) + pyruvate + benzaldehyde
Mass and charge balanced.
Compounds:
- CO2 (MNXM13; chebi:16526), CO2, charge 0, SMILES O=C=O
- compound 0048330 (MNXM168975; envipathM:650babc9-9d68-4b73-9332-11972ca26f7b/compound/645967b4-a5c8-4509-a83d-2d7aeb27b13a), C9H10O2, charge 0, SMILES O=C(CO)CC1=CC=CC=C1
- H(+) (MNXM1; mnx:PROTON), H, charge 1, SMILES [H+]
- pyruvate (MNXM23; chebi:15361), C3H3O3, charge -1, SMILES CC(=O)C(=O)[O-]
- benzaldehyde (MNXM371; chebi:17169), C7H6O, charge 0, SMILES O=CC1=CC=CC=C1
EC numbers: 2.2.1.6 (acetolactate synthase)

The same reaction in each source database:
- SABIO-RK 6687: Pyruvate + Benzaldehyde = CO2 + R-Phenylacetylcarbinol
